Caption: Possible mechanisms of BBR to inhibit platelet activation. (1) In resting platelets, the majority of Rasa3 are located in the cytoplasm, while PI3K and CalDAG-GEFI jointly maintain the balance between GDP-Rap1 and GTP-Rap1. (2) When stimulated by agonists such as ADP, the PI3K signaling pathway is activated, and Rasa3 will translocate from the cytoplasm to the cell membrane, which is recruited by PIP3. As a result, the balance between GDP-Rap1 and GTP-Rap1 is broken, which causes the activation of integrin αIIbβ3 and the platelets. (3) When the platelets are pretreated with BBR or M2, the catalytic activity of class I PI3K p110β is inhibited. Rasa3 will not translocate to the cell membrane and will remain in the cytoplasm, which will help to maintain the balance between GDP-Rap1 and GTP-Rap1. In this manner, the integrin αIIbβ3 keeps an inactive form, and the platelet activation is inhibited by BBR or M2.
Paper: Berberine and Its Main Metabolite Berberrubine Inhibit Platelet Activation Through Suppressing the Class I PI3Kβ/Rasa3/Rap1 Pathway. Can Wang, et al. Front Pharmacol. 2021;12:734603. PMC8531212, F10
Pathway figure: Berberine and Its Main Metabolite Berberrubine Inhibit Platelet Activation Through Suppressing the Class I PI3KB/Rasa3/Rap1 Pathway
